Organism: Prochlorococcus marinus (strain MIT 9313)

Member: Anhydro-N-acetylmuramic acid kinase, gene anmK (PMT_1630), UniProt Q7V5D4, EC 2.7.1.170
  1,6-anhydro-N-acetyl-beta-muramate + ATP + H2O = N-acetyl-D-muramate 6-phosphate + ADP + H(+) [RHEA:24952]
  Evidence for the pathway: by sequence model

Pathway: 1,6-anhydro-N-acetylmuramate degradation (amino-sugar metabolism) in Prochlorococcus marinus (strain MIT 9313).
